MNXR179100: tRNA CCA-pyrophosphorylase

Reaction: CTP = diphosphate + a tRNA containing a 3' CCA end
Not balanced or not checked.
Compounds:
- CTP (MNXM1103718; chebi:37563), C9H12N3O14P3, charge -4, SMILES NC1=NC(=O)N([C@@H]2O[C@H](COP(=O)([O-])OP(=O)([O-])OP(=O)([O-])[O-])[C@@H](O)[C@H]2O)C=C1
- diphosphate (MNXM11; chebi:33019), HO7P2, charge -3, SMILES [H]OP(=O)([O-])OP(=O)([O-])[O-]
- a tRNA containing a 3' CCA end (MNXM22244; metacycM:tRNAs-with-CCA), C28H34N11O21P3*, charge -3, SMILES [*]OP(=O)([O-])OC[C@H]1O[C@@H](N2C=CC(N)=NC2=O)[C@H](O)[C@@H]1OP(=O)([O-])OC[C@H]1O[C@@H](N2C=CC(N)=NC2=O)[C@H](O)[C@@H]1OP(=O)([O-])OC[C@H]1O[C@@H](N2C=NC3=C(N)N=CN=C32)[C@H](O)[C@@H]1O
EC numbers: 2.7.7.21 (Transferred entry: 2.7.7.72)

The same reaction in each source database:
- ModelSEED rxn29929 (tRNA CCA-pyrophosphorylase; TRNA-CYTIDYLYLTRANSFERASE-RXN.m; tRNA CCA-diphosphorylase; tRNA cytidylyltransferase): CTP = PPi + tRNAs-with-CCA
